YEATS4: pathway-derived functional interactions
Reactome functional interaction network. Organism: Homo sapiens.

YEATS4 acts on [catalysis] H4C1.
YEATS4 is acted on by [expression control] NRF1.
YEATS4 is functionally linked, without direction, to [same complex, shared input] TFAP2B.
YEATS4 is functionally linked, without direction, to [same complex] ACTB, ACTL6A, BRD8, DMAP1, EP400, EPC1, ING3, KAT5, MEAF6, MORF4L1, MORF4L2, MRGBP, RUVBL1, RUVBL2, TRRAP, VPS72.